MNXR103535: RE1702

Reaction: 4 superoxide + 17beta-Estradiol-3,4-quinone = 17beta-estradiol-3,4-semiquinone + 3 O2 + 2 H2O
Not balanced or not checked.

The same reaction in each source database:
- BiGG RE1702C (RE1702): 4 H+ + 4 Superoxide anion + 17beta-estradiol-3,4-quinone = 2 H2O H2O + 3 O2 O2 + 17beta-estradiol-3,4-semiquinone
